Reaction: phosphorylated Sox-AKT-tide peptide (MNXM168894) + ADP (MNXM40333) = Sox-AKT-tide peptide (MNXM169122) + ATP (MNXM3)
Not balanced or not checked.
Compounds:
- phosphorylated Sox-AKT-tide peptide (MNXM168894; sabiorkM:29163)
- ADP (MNXM40333; chebi:456216), C10H12N5O10P2, charge -3, SMILES NC1=NC=NC2=C1N=CN2[C@@H]1O[C@H](COP(=O)([O-])OP(=O)([O-])[O-])[C@@H](O)[C@H]1O
- Sox-AKT-tide peptide (MNXM169122; sabiorkM:29164)
- ATP (MNXM3; chebi:30616), C10H12N5O13P3, charge -4, SMILES NC1=NC=NC2=C1N=CN2[C@@H]1O[C@H](COP(=O)([O-])OP(=O)([O-])OP(=O)([O-])[O-])[C@@H](O)[C@H]1O

The same reaction in each source database:
- SABIO-RK: ATP + Sox-AKT-tide peptide = ADP + phosphorylated Sox-AKT-tide peptide

Names: non-specific serine/threonine protein kinase; cAMP-dependent protein kinase; cGMP-dependent protein kinase; protein kinase C
EC numbers: 2.7.11.1 (non-specific serine/threonine protein kinase); 2.7.11.11 (cAMP-dependent protein kinase); 2.7.11.12 (cGMP-dependent protein kinase); 2.7.11.13 (protein kinase C)
Source identifiers: SABIO-RK 13686
MetaNetX MNXR132239
